Procarbazine
Homo sapiens, Comparative Toxicogenomics Database, MeSH D011344

Procarbazine results in decreased activity of protein:
- CYP1B1 (PMID 33814510)

Interactions in context:
- INA affects the susceptibility to [Procarbazine co-treated with Lomustine co-treated with Vincristine] (PMID 21246521)
- MGMT affects the susceptibility to [Procarbazine co-treated with Vincristine co-treated with Nitrosourea Compounds] (PMID 16936459)
- MGMT protein affects the susceptibility to [Procarbazine co-treated with Lomustine co-treated with Vincristine] (PMID 16033832)
